Organism: Aeropyrum pernix (strain ATCC 700893 / DSM 11879 / JCM 9820 / NBRC 100138 / K1)

Sub-pathway: S-adenosyl-L-methionine from L-methionine
Step 1 of 1: S-adenosylmethionine synthase, gene mat (APE_1596), UniProt Q9YBK2, EC 2.5.1.6
  L-methionine + ATP + H2O = S-adenosyl-L-methionine + phosphate + diphosphate [RHEA:21080]
  Cofactors: Mg(2+)
  Function: Catalyzes the formation of S-adenosylmethionine from methionine and ATP.

Pathway: S-adenosyl-L-methionine biosynthesis (amino-acid biosynthesis) in Aeropyrum pernix (strain ATCC 700893 / DSM 11879 / JCM 9820 / NBRC 100138 / K1).
